L-serine biosynthesis in Pseudomonas entomophila (strain DSM 28517 / CCUG 61470 / CECT 7985 / L48)

Class: Amino-acid biosynthesis

Sub-pathway: L-serine from 3-phospho-D-glycerate
Step 2 of 3: Phosphoserine aminotransferase, gene serC (PSEEN1488), UniProt Q1IDA2, EC 2.6.1.52
  O-phospho-L-serine + 2-oxoglutarate = 3-phosphooxypyruvate + L-glutamate [RHEA:14329]
  4-(phosphooxy)-L-threonine + 2-oxoglutarate = (R)-3-hydroxy-2-oxo-4-phosphooxybutanoate + L-glutamate [RHEA:16573]
  Cofactors: pyridoxal 5'-phosphate
  Location: Cytoplasm
  Evidence for the pathway: by sequence model
